Disease: PSP
Species: Homo sapiens
Database: PhosphoSitePlus disease-associated sites

Proteins with increased modification (1):
- MAPT (microtubule associated protein tau): S235-p increased; S400-p increased; S202-p increased; S404-p increased; T231-p increased; S396-p increased; T403-p increased; T217-p increased; T181-p increased; S46-p increased; PMID 18315566

Proteins with decreased modification (1):
- TH (tyrosine hydroxylase): S31-p decreased (TH isoform lacking S31 and S40 is overexpressed in PSP patients); S40-p decreased (TH isoform lacking S31 and S40 is overexpressed in PSP patients); PMID 9920892
